Relations of Homo sapiens PTGES3 in Recon X, through Pathway Commons
The pairs below are inferred automatically from reactions and complexes. Any citations are for those, not for the pair itself.

PTGES3 controls consumption of prostaglandin E1(1-) [PMID 9115911, 9732298]; prostaglandin E3 [PMID 12234478]; prostaglandin H3 [PMID 12234478].
PTGES3 controls production of prostaglandin E1(1-) [PMID 9115911, 9732298]; prostaglandin E3 [PMID 12234478]; prostaglandin H3 [PMID 12234478].